DRD1-mediated signaling via G-alpha-s ("stimulatory", activating adenylate cyclase) following activation by dopamine (Human).
GO-CAM causal activity model. Organism: Homo sapiens.

Activities in causal order:
1. dopamine neurotransmitter receptor activity, coupled via Gs, enabled by DRD1 [PMID 33571432]
   input: GNAS [PMID 33571432]; dopaminium(1+) [PMID 33571432]
   occurs in: postsynaptic membrane [PMID 24040266]
   part of: adenylate cyclase-activating dopamine receptor signaling pathway [PMID 33571432]
   directly positively regulates (+) step 2 (GNAS G protein activity) [PMID 37963465]

2. G protein activity, enabled by GNAS [PMID 17110384]
   occurs in: cytoplasmic side of plasma membrane [PMID 12135370]
   part of: adenylate cyclase-activating dopamine receptor signaling pathway [PMID 17110384]
   directly positively regulates (+) step 3 (ADCY6 adenylate cyclase activity) [PMID 17110384]

3. adenylate cyclase activity, enabled by ADCY6 [PMID 17916776, PMID 23842570]
   output: 3',5'-cyclic AMP [PMID 17916776, PMID 23842570]
   part of: adenylate cyclase-activating G protein-coupled receptor signaling pathway [PMID 17110384]

Gene products: ADCY6, DRD1, GNAS